Organism: Bacillus mycoides (strain KBAB4) (Bacillus weihenstephanensis)

Sub-pathway: D-ribose 5-phosphate from beta-D-ribopyranose
Step 1 of 2: D-ribose pyranase, gene rbsD (BcerKBAB4_0580), UniProt A9VEU6, EC 5.4.99.62
  beta-D-ribopyranose = beta-D-ribofuranose [RHEA:25432]
  Location: Cytoplasm
  Function: Catalyzes the interconversion of beta-pyran and beta-furan forms of D-ribose.
  Evidence for the pathway: by sequence model

Pathway: D-ribose degradation (carbohydrate metabolism) in Bacillus mycoides (strain KBAB4) (Bacillus weihenstephanensis).
